Causal activity model. Organism: Mus musculus.

1. glyceryl-ether monooxygenase activity, enabled by Agmo [mutant phenotype: PMID 25675482, PMID 35537527]
   occurs in: endoplasmic reticulum membrane [PMID 20643956]
   part of: triglyceride biosynthetic process [PMID 35537527]
   provides input for step 2 (Gk glycerol kinase activity)

2. glycerol kinase activity, enabled by Gk [mutant phenotype: PMID 9302256]
   occurs in: cytosol [PMID 27713003]
   part of: triglyceride biosynthetic process [PMID 9302256]
   provides input for step 3 (Gpam glycerol-3-phosphate O-acyltransferase activity)

3. glycerol-3-phosphate O-acyltransferase activity, enabled by Gpam [direct assay, mutant phenotype: PMID 23908354, PMID 24939733]
   occurs in: mitochondrial outer membrane [PMID 18339309]
   part of: triglyceride biosynthetic process [PMID 23908354]
   provides input for step 4 (lipid carrier activity)

4. lipid carrier activity
   ends in: endoplasmic reticulum membrane
   starts from: mitochondrial outer membrane
   provides input for step 5 (Agpat2 1-acylglycerol-3-phosphate O-acyltransferase activity)

5. 1-acylglycerol-3-phosphate O-acyltransferase activity, enabled by Agpat2 [mutant phenotype: PMID 19187773]
   occurs in: endoplasmic reticulum membrane [PMID 16449762]
   part of: triglyceride biosynthetic process [PMID 19187773]
   provides input for step 7 (Lpin1 phosphatidate phosphatase activity); step 6 (Lpin2 phosphatidate phosphatase activity)

6. phosphatidate phosphatase activity, enabled by Lpin2 [genetic interaction: PMID 24133206]
   occurs in: endoplasmic reticulum membrane [PMID 18694939]
   part of: triglyceride biosynthetic process
   provides input for step 8 (Dgat1 diacylglycerol O-acyltransferase activity)

7. phosphatidate phosphatase activity, enabled by Lpin1 [genetic interaction, mutant phenotype: PMID 24133206]
   occurs in: endoplasmic reticulum membrane [PMID 17105729, PMID 20660155]
   part of: triglyceride biosynthetic process [PMID 24133206]
   provides input for step 8 (Dgat1 diacylglycerol O-acyltransferase activity)

8. diacylglycerol O-acyltransferase activity, enabled by Dgat1 [direct assay: PMID 11481335]
   occurs in: endoplasmic reticulum membrane [PMID 19049983]
   part of: triglyceride biosynthetic process [PMID 11481335]

Gene products: Agmo, Agpat2, Dgat1, Gk, Gpam, Lpin1, Lpin2

Model: Triglyceride biosynthetic process 2 (Mouse)
Derived from: gomodel:R-HSA-75109